Regulatory T cell (Treg) action mechanisms
Regulatory T Cell and Forkhead Box Protein 3 as Modulators of Immune Homeostasis. Leonn Mendes Soares Pereira, et al. Front Immunol. 2017;8:605. PMC5445144, F4

Regulatory T cell (Treg) action mechanisms. Tregs induce immune suppression by four classical mechanisms: the contact cell-to-cell is mediated by surface markers cytotoxic T-lymphocyte-associated protein 4 (CTLA-4) and lymphocyte activation gene 3 (LAG-3) that interact, respectively, with molecules CD80/86 and MHC II on the target cells, regulating cell function. AMPc is also a mediator of this mechanism, which is released directly through the gap junctions and inhibits the proliferation and differentiation of the target cell. Cytokine production, in which transforming growth factor (TGF)-β and interleukin (IL)-10 modulate the activation and function of Treg. Competition for growth factors, in particular IL-2, the constitutive expression of CD25 on Treg, and their deprivation induce target cell to apoptosis through the B cell lymphoma 2 protein (Bcl-2)/BIM pathway. A fourth mechanism is found in lineages Type 1 Treg that secrets Granzyme B (GZB) and perforin (PRF) that act specifically in myeloid precursors. The cytolytic activity of GZB in target cells induces apoptosis by caspases or BID pathway.

Candidate Homo sapiens genes, from OCR of the figure and alias matching: CTLA4, CD86, CD80, LAG3, BID
